Equation: 8-hydroxycopalyl diphosphate + H2O = sclareol + diphosphate
Left side:
- 8-hydroxycopalyl diphosphate [copal-8-ol diphosphate(3−)]: CHEBI:64283; formula C20H35O8P2, charge -3; SMILES C/C(=C\COP(=O)([O-])OP(=O)([O-])[O-])CC[C@@H]1[C@@]2(C)CCCC(C)(C)[C@@H]2CC[C@@]1(C)O
- H2O [water]: CHEBI:15377; formula H2O, charge 0; SMILES O
Right side:
- sclareol: CHEBI:9053; formula C20H36O2, charge 0; SMILES C=C[C@](C)(O)CC[C@@H]1[C@@]2(C)CCCC(C)(C)[C@@H]2CC[C@@]1(C)O
- diphosphate [diphosphate(3−)]: CHEBI:33019; formula HO7P2, charge -3; SMILES O=P([O-])([O-])OP(=O)([O-])O
Reaction SMILES (left to right): [H][C@@]12CC[C@@](C)(O)[C@H](CC/C(C)=C/COP(=O)([O-])OP(=O)([O-])[O-])[C@@]1(C)CCCC2(C)C.[H]O[H]>>[H][C@@]12CC[C@@](C)(O)[C@H](CC[C@@](C)(O)C=C)[C@@]1(C)CCCC2(C)C.O=P([O-])([O-])OP(=O)([O-])O
Status: approved, chemically balanced.

Enzymes curated in Swiss-Prot (1 proteins, 1 organisms):
- Salvia sclarea (Clary sage): SCS (G8GJ94; physiological direction left-to-right; experimental; PMID:22834731, PMID:23113661)

Literature: PMID:22834731

Enzyme classification: EC 4.2.3.141, sclareol synthase
Cross-references: MetaCyc RXN-9454; KEGG R10241
Rhea entry RHEA:34459.
